Ovalbumin (part 7 of 10)
Mus musculus, Comparative Toxicogenomics Database, MeSH D010047

- [Antigens, Bacterial co-treated with Ovalbumin] results in increased expression of PRKCD mRNA (PMID 29067999)
- Dexamethasone inhibits the reaction [Ovalbumin results in increased expression of PRSS1 mRNA] (PMID 37004399)
- wogonin inhibits the reaction [Ovalbumin results in increased expression of PRSS1 mRNA] (PMID 37004399)
- [Antigens, Bacterial co-treated with Ovalbumin] results in increased expression of PTAFR mRNA (PMID 29067999)
- [Antigens, Bacterial co-treated with Ovalbumin] results in decreased expression of PTGDR2 mRNA (PMID 29067999)
- [Antigens, Bacterial co-treated with Ovalbumin] results in increased expression of PTGER4 mRNA (PMID 29067999)
- Dexamethasone inhibits the reaction [Ovalbumin results in increased expression of PTGS1 mRNA] (PMID 37004399)
- wogonin inhibits the reaction [Ovalbumin results in increased expression of PTGS1 mRNA] (PMID 37004399)
- [Aluminum Hydroxide co-treated with Ovalbumin] affects the expression of PTGS2 mRNA (PMID 36855022)
- [Antigens, Bacterial co-treated with Ovalbumin] results in increased expression of PTGS2 mRNA (PMID 29067999)
- cang er zi wan affects the reaction [[Aluminum Hydroxide co-treated with Ovalbumin] affects the expression of PTGS2 mRNA] (PMID 36855022)
- [Antigens, Bacterial co-treated with Ovalbumin] results in increased expression of PTPN2 mRNA (PMID 29067999)
- [Antigens, Bacterial co-treated with Ovalbumin] results in increased expression of PTPN22 mRNA (PMID 29067999)
- [Antigens, Bacterial co-treated with Ovalbumin] results in increased expression of PTPRC mRNA (PMID 29067999)
- 3'-O-(4-benzoyl)benzoyladenosine 5'-triphosphate promotes the reaction [Ovalbumin results in increased expression of PYCARD protein] (PMID 29545090)
- Adenosine Triphosphate promotes the reaction [Ovalbumin results in increased expression of PYCARD protein] (PMID 29545090)
- coomassie Brilliant Blue inhibits the reaction [Ovalbumin results in increased expression of PYCARD protein] (PMID 29545090)
- Particulate Matter promotes the reaction [Ovalbumin results in increased expression of PYCARD protein] (PMID 31836503)
- TLR2 protein affects the reaction [Ovalbumin results in increased expression of PYCARD protein] (PMID 31836503)
- TLR2 protein affects the reaction [Particulate Matter promotes the reaction [Ovalbumin results in increased expression of PYCARD protein]] (PMID 31836503)
- [Antigens, Bacterial co-treated with Ovalbumin] results in increased expression of RELA mRNA (PMID 29067999)
- atractylodin inhibits the reaction [Ovalbumin results in increased phosphorylation of and affects the localization of RELA protein] (PMID 34152691)
- Curcumin inhibits the reaction [[Ovalbumin co-treated with lipopolysaccharide, Escherichia coli O111 B4] results in increased expression of RELA protein] (PMID 34998855)
- Dexamethasone inhibits the reaction [Ovalbumin results in increased expression of RELA protein] (PMID 31669322)
- Emodin inhibits the reaction [Ovalbumin affects the localization of RELA protein] (PMID 22484343)
- [Ovalbumin co-treated with lipopolysaccharide, Escherichia coli O111 B4] results in increased expression of RELA protein (PMID 34998855)
- Ovalbumin results in increased expression of and results in increased phosphorylation of RELA protein (PMID 31669322, 33146439)
- Ovalbumin results in increased phosphorylation of and affects the localization of RELA protein (PMID 34152691)
- saikosaponin D inhibits the reaction [Ovalbumin results in increased expression of and results in increased phosphorylation of RELA protein] (PMID 31669322)
- syringin inhibits the reaction [Ovalbumin results in increased expression of and results in increased phosphorylation of RELA protein] (PMID 33146439)
- [Antigens, Bacterial co-treated with Ovalbumin] results in increased expression of RELB mRNA (PMID 29067999)
- [[Air Pollutants results in increased abundance of Particulate Matter] which co-treated with Ovalbumin] results in increased expression of RETNLA mRNA (PMID 36068749)
- [[Air Pollutants results in increased abundance of Particulate Matter] which co-treated with Ovalbumin] results in increased expression of RETNLG mRNA (PMID 32846909)
- [[Air Pollutants results in increased abundance of Particulate Matter] which co-treated with Ovalbumin] results in increased expression of RNASE2A mRNA (PMID 32846909)
- Apigenin inhibits the reaction [Ovalbumin results in increased secretion of RNASE3 protein] (PMID 36350155)
- Dexamethasone inhibits the reaction [Ovalbumin results in increased secretion of RNASE3 protein] (PMID 36350155)
- 3'-O-(4-benzoyl)benzoyladenosine 5'-triphosphate promotes the reaction [Ovalbumin results in increased expression of RORC mRNA] (PMID 29545090)
- Adenosine Triphosphate promotes the reaction [Ovalbumin results in increased expression of RORC mRNA] (PMID 29545090)
- Dexamethasone inhibits the reaction [Ovalbumin results in increased expression of RORC protein] (PMID 31669322)
- hydroxysafflor yellow A inhibits the reaction [Ovalbumin results in increased expression of RORC protein] (PMID 37195255)
- [Ovalbumin co-treated with alpha-galactosylceramide] results in decreased expression of RORC mRNA alternative form (PMID 30803854)
- saikosaponin D inhibits the reaction [Ovalbumin results in increased expression of RORC protein] (PMID 31669322)
- [[Air Pollutants results in increased abundance of Particulate Matter] which co-treated with Ovalbumin] results in increased expression of RPTN mRNA (PMID 32846909)
- Dexamethasone inhibits the reaction [Ovalbumin results in increased expression of RUNX1T1 mRNA] (PMID 37004399)
- wogonin inhibits the reaction [Ovalbumin results in increased expression of RUNX1T1 mRNA] (PMID 37004399)
- [[Air Pollutants results in increased abundance of Particulate Matter] which co-treated with Ovalbumin] results in increased expression of S100A8 mRNA (PMID 32846909)
- [Antigens, Bacterial co-treated with Ovalbumin] results in increased expression of S100A8 mRNA (PMID 29067999)
- [[Air Pollutants results in increased abundance of Particulate Matter] which co-treated with Ovalbumin] results in increased expression of S100A9 mRNA (PMID 32846909)
- [Antigens, Bacterial co-treated with Ovalbumin] results in increased expression of S100A9 mRNA (PMID 29067999)
- [[Air Pollutants results in increased abundance of Particulate Matter] which co-treated with Ovalbumin] results in increased expression of SAA3 mRNA (PMID 32846909)
- [[Air Pollutants results in increased abundance of Particulate Matter] which co-treated with Ovalbumin] results in increased expression of SCD1 mRNA (PMID 32846909)
- [Antigens, Bacterial co-treated with Ovalbumin] results in increased expression of SELE mRNA (PMID 29067999)
- [[Air Pollutants results in increased abundance of Particulate Matter] which co-treated with Ovalbumin] results in increased expression of SELL mRNA (PMID 32846909)
- [Antigens, Bacterial co-treated with Ovalbumin] results in increased expression of SELL mRNA (PMID 29067999)
- [Antigens, Bacterial co-treated with Ovalbumin] results in increased expression of SELPLG mRNA (PMID 29067999)
- [[Air Pollutants results in increased abundance of Particulate Matter] which co-treated with Ovalbumin] results in increased expression of SERPINB3A mRNA (PMID 32846909)
- [[Air Pollutants results in increased abundance of Particulate Matter] which co-treated with Ovalbumin] results in increased expression of SERPINB3B mRNA (PMID 32846909)
- [Antigens, Bacterial co-treated with Ovalbumin] results in decreased expression of SIGIRR mRNA (PMID 29067999)
- [[Air Pollutants results in increased abundance of Particulate Matter] which co-treated with Ovalbumin] results in increased expression of SLPI mRNA (PMID 32846909)
- [Antigens, Bacterial co-treated with Ovalbumin] results in increased expression of SMAD3 mRNA (PMID 29067999)
- [asarum oil results in increased abundance of Oils, Volatile] inhibits the reaction [[Ovalbumin co-treated with Particulate Matter] results in increased expression of SNAI1 protein] (PMID 35335934)
- Dexamethasone inhibits the reaction [[Ovalbumin co-treated with Particulate Matter] results in increased expression of SNAI1 protein] (PMID 35335934)
- [Ovalbumin co-treated with Particulate Matter] results in increased expression of SNAI1 protein (PMID 35335934)
- [Antigens, Bacterial co-treated with Ovalbumin] results in increased expression of SOCS1 mRNA (PMID 29067999)
- [Antigens, Bacterial co-treated with Ovalbumin] results in increased expression of SOCS3 mRNA (PMID 29067999)
- [Ovalbumin co-treated with Ozone] results in decreased expression of SOCS3 protein (PMID 34760922)
- [Ovalbumin co-treated with Nanotubes, Carbon] results in increased expression of SPP1 protein (PMID 25807359)
- STAT1 protein affects the reaction [[Ovalbumin co-treated with Nanotubes, Carbon] results in increased expression of SPP1 protein] (PMID 25807359)
- STAT1 protein affects the reaction [Ovalbumin results in increased expression of SPP1 protein] (PMID 25807359)
- [[Air Pollutants results in increased abundance of Particulate Matter] which co-treated with Ovalbumin] results in increased expression of SPRR2A1 mRNA (PMID 32846909)
- [[Air Pollutants results in increased abundance of Particulate Matter] which co-treated with Ovalbumin] results in increased expression of SPRR2A3 mRNA (PMID 32846909)
- [[Air Pollutants results in increased abundance of Particulate Matter] which co-treated with Ovalbumin] results in increased expression of SPRR2B mRNA (PMID 32846909)
- [[Air Pollutants results in increased abundance of Particulate Matter] which co-treated with Ovalbumin] results in increased expression of SPRR2D mRNA (PMID 32846909)
- [[Air Pollutants results in increased abundance of Particulate Matter] which co-treated with Ovalbumin] results in increased expression of SPRR2E mRNA (PMID 32846909)
- [[Air Pollutants results in increased abundance of Particulate Matter] which co-treated with Ovalbumin] results in increased expression of SPRR2F mRNA (PMID 32846909)
- [[Air Pollutants results in increased abundance of Particulate Matter] which co-treated with Ovalbumin] results in increased expression of SPRR2I mRNA (PMID 32846909)
- STAT1 protein affects the reaction [[Nanotubes, Carbon co-treated with Ovalbumin] results in increased expression of TGFB1 protein] (PMID 25807359)
- STAT1 protein affects the reaction [[Ovalbumin co-treated with Nanotubes, Carbon] results in increased expression of TNF protein] (PMID 25807359)
- STAT1 protein affects the reaction [Ovalbumin results in increased expression of TGFB1 protein] (PMID 25807359)
- [STAT1 protein affects the susceptibility to Nanotubes, Carbon] affects the reaction [Ovalbumin results in increased expression of TNF protein] (PMID 25807359)
- [Antigens, Bacterial co-treated with Ovalbumin] results in increased expression of STAT2 mRNA (PMID 29067999)
- [Antigens, Bacterial co-treated with Ovalbumin] results in increased expression of STAT3 mRNA (PMID 29067999)
- hydroxysafflor yellow A inhibits the reaction [Ovalbumin results in increased expression of and results in increased phosphorylation of STAT3 protein] (PMID 37195255)
- lipoxin A4 inhibits the reaction [Ovalbumin results in increased phosphorylation of STAT3 protein] (PMID 34537180)
- nonylphenol promotes the reaction [[Ovalbumin co-treated with Aluminum Hydroxide] results in increased phosphorylation of STAT3 protein] (PMID 36029577)
- [Ovalbumin co-treated with Aluminum Hydroxide] results in increased phosphorylation of STAT3 protein (PMID 36029577)
- [Ovalbumin co-treated with Ozone] results in increased expression of and results in increased phosphorylation of STAT3 protein (PMID 34760922)
- Ovalbumin results in increased expression of and results in increased phosphorylation of STAT3 protein (PMID 31669322, 37195255)
- saikosaponin D inhibits the reaction [Ovalbumin results in increased expression of and results in increased phosphorylation of STAT3 protein] (PMID 31669322)
- [Antigens, Bacterial co-treated with Ovalbumin] results in increased expression of STAT4 mRNA (PMID 29067999)
- [Antigens, Bacterial co-treated with Ovalbumin] results in increased expression of STAT5A mRNA (PMID 29067999)
- Particulate Matter promotes the reaction [Ovalbumin results in increased phosphorylation of STAT6 protein] (PMID 32725971)
- [[Air Pollutants results in increased abundance of Particulate Matter] which co-treated with Ovalbumin] results in increased expression of STFA1 mRNA (PMID 32846909)
- [[Air Pollutants results in increased abundance of Particulate Matter] which co-treated with Ovalbumin] results in increased expression of STFA3 mRNA (PMID 32846909)
- [Antigens, Bacterial co-treated with Ovalbumin] results in increased expression of STING1 mRNA (PMID 29067999)
- [Antigens, Bacterial co-treated with Ovalbumin] results in increased expression of SYK mRNA (PMID 29067999)
- 2-(1,3-dimethyl-2,6-dioxo-1,2,3,6-tetrahydro-7H-purin-7-yl)-N-(4-isopropylphenyl)acetamide inhibits the reaction [[Ovalbumin co-treated with Formaldehyde] results in increased expression of TAC1 protein] (PMID 23671638)
- capsazepine inhibits the reaction [[Ovalbumin co-treated with Formaldehyde] results in increased expression of TAC1 protein] (PMID 23671638)
- Olopatadine Hydrochloride inhibits the reaction [Ovalbumin results in increased expression of TAC1 protein] (PMID 31672514)
- [Ovalbumin co-treated with Formaldehyde] results in increased expression of TAC1 protein (PMID 23671638)
- Quercetin inhibits the reaction [Ovalbumin results in increased expression of TAC1 protein] (PMID 31672514)
- [Antigens, Bacterial co-treated with Ovalbumin] results in increased expression of TAGAP mRNA (PMID 29067999)
- [Antigens, Bacterial co-treated with Ovalbumin] results in increased expression of TAP1 mRNA (PMID 29067999)
- [Antigens, Bacterial co-treated with Ovalbumin] results in increased expression of TBK1 mRNA (PMID 29067999)
- 3'-O-(4-benzoyl)benzoyladenosine 5'-triphosphate promotes the reaction [Ovalbumin results in decreased expression of TBX21 mRNA] (PMID 29545090)
- Adenosine Triphosphate promotes the reaction [Ovalbumin results in decreased expression of TBX21 mRNA] (PMID 29545090)
- [Antigens, Bacterial co-treated with Ovalbumin] results in increased expression of TBX21 mRNA (PMID 29067999)
- Apigenin inhibits the reaction [Ovalbumin results in decreased expression of TBX21 mRNA] (PMID 36350155)
- Apigenin inhibits the reaction [Ovalbumin results in decreased expression of TBX21 protein] (PMID 36350155)
- caryophyllene oxide inhibits the reaction [Ovalbumin results in increased expression of TBX21 mRNA] (PMID 28344896)
- Dexamethasone inhibits the reaction [Ovalbumin results in decreased expression of TBX21 mRNA] (PMID 36350155)
- Dexamethasone inhibits the reaction [Ovalbumin results in decreased expression of TBX21 protein] (PMID 36350155)
- [Ovalbumin co-treated with alpha-galactosylceramide] results in increased expression of TBX21 mRNA (PMID 30803854)
- [[Air Pollutants results in increased abundance of Particulate Matter] which co-treated with Ovalbumin] results in increased expression of TEDDM3 mRNA (PMID 32846909)
- [[Air Pollutants results in increased abundance of Particulate Matter] which co-treated with Ovalbumin] results in increased expression of TFF2 mRNA (PMID 36068749)
- Amygdalin inhibits the reaction [Ovalbumin results in increased secretion of TGFB1 protein] (PMID 36457260)
- [asarum oil results in increased abundance of Oils, Volatile] inhibits the reaction [[Ovalbumin co-treated with Particulate Matter] results in increased expression of TGFB1 mRNA] (PMID 35335934)
- Dexamethasone inhibits the reaction [[Ovalbumin co-treated with Particulate Matter] results in increased expression of TGFB1 mRNA] (PMID 35335934)
- dioscin inhibits the reaction [[Ovalbumin co-treated with Aluminum Hydroxide] results in increased expression of TGFB1 protein] (PMID 35481609)
- [Nanotubes, Carbon co-treated with Ovalbumin] results in increased expression of TGFB1 protein (PMID 25807359)
- [Ovalbumin co-treated with Aluminum Hydroxide] results in increased expression of TGFB1 protein (PMID 35481609)
- [Ovalbumin co-treated with Particulate Matter] results in increased expression of TGFB1 mRNA (PMID 35335934)
- Particulate Matter promotes the reaction [Ovalbumin results in decreased expression of TGFB1 protein] (PMID 30969813)
- [Silicon Dioxide co-treated with Ovalbumin] results in decreased expression of TGFB1 mRNA (PMID 38380914)
- [Silicon Dioxide co-treated with Ovalbumin] results in decreased expression of TGFB1 protein (PMID 38380914)
- [Antigens, Bacterial co-treated with Ovalbumin] results in decreased expression of TGFB3 mRNA (PMID 29067999)
- [Antigens, Bacterial co-treated with Ovalbumin] results in increased expression of TGFBI mRNA (PMID 29067999)
- [Antigens, Bacterial co-treated with Ovalbumin] results in increased expression of TGFBR2 mRNA (PMID 29067999)
- [[Air Pollutants results in increased abundance of Particulate Matter] which co-treated with Ovalbumin] results in increased expression of TIMP1 mRNA (PMID 32846909)
- [Antigens, Bacterial co-treated with Ovalbumin] results in increased expression of TIRAP mRNA (PMID 29067999)
- [Antigens, Bacterial co-treated with Ovalbumin] results in increased expression of TLR2 mRNA (PMID 29067999)
- [Ovalbumin co-treated with aluminum sulfate] results in increased expression of TLR2 protein (PMID 38754639)
- Particulate Matter promotes the reaction [Ovalbumin results in increased expression of TLR2 protein] (PMID 31836503)
- Apigenin inhibits the reaction [Ovalbumin results in increased expression of TLR4 protein] (PMID 36350155)
- Curcumin inhibits the reaction [[Ovalbumin co-treated with lipopolysaccharide, Escherichia coli O111 B4] results in increased expression of TLR4 mRNA] (PMID 34998855)
- Curcumin inhibits the reaction [[Ovalbumin co-treated with lipopolysaccharide, Escherichia coli O111 B4] results in increased expression of TLR4 protein] (PMID 34998855)
- [Dexamethasone co-treated with Curcumin] inhibits the reaction [[Ovalbumin co-treated with lipopolysaccharide, Escherichia coli O111 B4] results in increased expression of TLR4 mRNA] (PMID 34998855)
- [Dexamethasone co-treated with Curcumin] inhibits the reaction [[Ovalbumin co-treated with lipopolysaccharide, Escherichia coli O111 B4] results in increased expression of TLR4 protein] (PMID 34998855)
- Dexamethasone inhibits the reaction [Ovalbumin results in increased expression of TLR4 protein] (PMID 36350155)
- [Ovalbumin co-treated with lipopolysaccharide, Escherichia coli O111 B4] results in increased expression of TLR4 mRNA (PMID 34998855)
- [Ovalbumin co-treated with lipopolysaccharide, Escherichia coli O111 B4] results in increased expression of TLR4 protein (PMID 34998855)
- [[Air Pollutants results in increased abundance of Particulate Matter] which co-treated with Ovalbumin] results in increased expression of TMPRSS11G mRNA (PMID 32846909)
- [Air Pollutants results in increased abundance of Ozone] promotes the reaction [Ovalbumin results in increased expression of TNF mRNA] (PMID 24188200)
- [Air Pollutants results in increased abundance of Ozone] promotes the reaction [Ovalbumin results in increased expression of TNF protein] (PMID 23747851)
- alpha-Tocopherol inhibits the reaction [Ozone promotes the reaction [Ovalbumin results in increased expression of TNF mRNA]] (PMID 29284473)
- [Antigens, Bacterial co-treated with Ovalbumin] results in increased expression of TNF mRNA (PMID 29067999)
- [asarum oil results in increased abundance of Oils, Volatile] inhibits the reaction [[Ovalbumin co-treated with Particulate Matter] results in increased expression of TNF mRNA] (PMID 35335934)
- Dexamethasone inhibits the reaction [[Ovalbumin co-treated with Aluminum Hydroxide] results in increased expression of TNF protein] (PMID 35481609)
- Dexamethasone inhibits the reaction [[Ovalbumin co-treated with Particulate Matter] results in increased expression of TNF mRNA] (PMID 35335934)
- Dexamethasone inhibits the reaction [Ovalbumin results in increased expression of TNF mRNA] (PMID 37004399)
- Dexamethasone inhibits the reaction [Ovalbumin results in increased expression of TNF protein] (PMID 31669322, 37004399)
- Dexamethasone promotes the reaction [Ovalbumin results in increased expression of TNF mRNA] (PMID 25287866)
- dioscin inhibits the reaction [[Ovalbumin co-treated with Aluminum Hydroxide] results in increased expression of TNF protein] (PMID 35481609)
- hydroxysafflor yellow A inhibits the reaction [Ovalbumin results in increased expression of TNF protein] (PMID 37195255)
- Olopatadine Hydrochloride inhibits the reaction [Ovalbumin results in increased expression of TNF mRNA] (PMID 31672514)
- Olopatadine Hydrochloride inhibits the reaction [Ovalbumin results in increased secretion of TNF protein] (PMID 31672514)
- [Ovalbumin co-treated with Aluminum Hydroxide] results in increased expression of TNF protein (PMID 35481609)
- [Ovalbumin co-treated with Dust] results in increased expression of TNF protein (PMID 26882889)
- [Ovalbumin co-treated with Nanotubes, Carbon] results in increased expression of TNF protein (PMID 25807359)
- [Ovalbumin co-treated with Particulate Matter] results in increased expression of TNF mRNA (PMID 35335934)
- Ozone promotes the reaction [Ovalbumin results in increased expression of TNF mRNA] (PMID 29284473)
- Quercetin inhibits the reaction [Ovalbumin results in increased expression of TNF mRNA] (PMID 31672514)
- Quercetin inhibits the reaction [Ovalbumin results in increased expression of TNF protein] (PMID 31672514)
- Quercetin inhibits the reaction [Ovalbumin results in increased secretion of TNF protein] (PMID 31672514)
- saikosaponin D inhibits the reaction [Ovalbumin results in increased expression of TNF protein] (PMID 31669322)
- syringin inhibits the reaction [Ovalbumin results in increased expression of TNF protein] (PMID 33146439)
- wogonin inhibits the reaction [Ovalbumin results in increased expression of TNF protein] (PMID 37004399)
- yupingfeng inhibits the reaction [Ovalbumin results in increased expression of TNF mRNA] (PMID 37004399)
- yupingfeng inhibits the reaction [Ovalbumin results in increased expression of TNF protein] (PMID 37004399)
- [Antigens, Bacterial co-treated with Ovalbumin] results in increased expression of TNFAIP3 mRNA (PMID 29067999)
- [Antigens, Bacterial co-treated with Ovalbumin] results in increased expression of TNFAIP6 mRNA (PMID 29067999)
- [Antigens, Bacterial co-treated with Ovalbumin] results in increased expression of TNFRSF11A mRNA (PMID 29067999)
- [Antigens, Bacterial co-treated with Ovalbumin] results in decreased expression of TNFRSF13B mRNA (PMID 29067999)
- [Antigens, Bacterial co-treated with Ovalbumin] results in increased expression of TNFRSF14 mRNA (PMID 29067999)
- [Antigens, Bacterial co-treated with Ovalbumin] results in increased expression of TNFRSF1B mRNA (PMID 29067999)
- [Antigens, Bacterial co-treated with Ovalbumin] results in increased expression of TNFRSF4 mRNA (PMID 29067999)
- nonylphenol promotes the reaction [[Ovalbumin co-treated with Aluminum Hydroxide] results in increased expression of TNFRSF4 mRNA] (PMID 36029577)
- [Ovalbumin co-treated with Aluminum Hydroxide] results in increased expression of TNFRSF4 mRNA (PMID 36029577)
- [Antigens, Bacterial co-treated with Ovalbumin] results in increased expression of TNFRSF9 mRNA (PMID 29067999)
- [Antigens, Bacterial co-treated with Ovalbumin] results in decreased expression of TNFSF10 mRNA (PMID 29067999)
- [Antigens, Bacterial co-treated with Ovalbumin] results in decreased expression of TNFSF12 mRNA (PMID 29067999)
- [Antigens, Bacterial co-treated with Ovalbumin] results in increased expression of TNFSF14 mRNA (PMID 29067999)
- [Antigens, Bacterial co-treated with Ovalbumin] results in increased expression of TNFSF15 mRNA (PMID 29067999)
- nonylphenol promotes the reaction [[Ovalbumin co-treated with Aluminum Hydroxide] results in increased expression of TNFSF4 mRNA] (PMID 36029577)
- [Ovalbumin co-treated with Aluminum Hydroxide] results in increased expression of TNFSF4 mRNA (PMID 36029577)
- [Antigens, Bacterial co-treated with Ovalbumin] results in increased expression of TRAF3 mRNA (PMID 29067999)
- [Antigens, Bacterial co-treated with Ovalbumin] results in decreased expression of TRAF5 mRNA (PMID 29067999)
- [Antigens, Bacterial co-treated with Ovalbumin] results in increased expression of TRAF6 mRNA (PMID 29067999)
- Apigenin inhibits the reaction [Ovalbumin results in increased expression of TRAF6 protein] (PMID 36350155)
- Dexamethasone inhibits the reaction [Ovalbumin results in increased expression of TRAF6 protein] (PMID 36350155)
- [Antigens, Bacterial co-treated with Ovalbumin] results in increased expression of TREM1 mRNA (PMID 29067999)
- [Dibutyl Phthalate co-treated with Ovalbumin] results in increased expression of TRPV1 protein (PMID 38157815)
- Melatonin inhibits the reaction [[Ovalbumin co-treated with Ozone] results in increased expression of TRPV1 protein] (PMID 34146326)
- olcegepant inhibits the reaction [[Dibutyl Phthalate co-treated with Ovalbumin] results in increased expression of TRPV1 protein] (PMID 38157815)
- [Ovalbumin co-treated with Ozone] results in increased expression of TRPV1 protein (PMID 34146326)
- [Antigens, Bacterial co-treated with Ovalbumin] results in increased expression of TSLP mRNA (PMID 29067999)
- nonylphenol promotes the reaction [[Ovalbumin co-treated with Aluminum Hydroxide] results in increased expression of TSLP protein] (PMID 36029577)
- [Ovalbumin co-treated with Aluminum Hydroxide] results in increased expression of TSLP mRNA (PMID 36029577)
- [Ovalbumin co-treated with Aluminum Hydroxide] results in increased expression of TSLP protein (PMID 36029577)
- Particulate Matter promotes the reaction [Ovalbumin results in increased expression of TSLP mRNA] (PMID 30969813)
- [Antigens, Bacterial co-treated with Ovalbumin] results in increased expression of TYROBP mRNA (PMID 29067999)
- [Antigens, Bacterial co-treated with Ovalbumin] results in increased expression of VCAM1 mRNA (PMID 29067999)
- N-Acetylcysteinamide inhibits the reaction [Ovalbumin results in increased expression of VEGFA protein] (PMID 18160846)
- [Ovalbumin co-treated with Acrolein] results in increased expression of VEGFA protein (PMID 30608172)
- [asarum oil results in increased abundance of Oils, Volatile] inhibits the reaction [[Ovalbumin co-treated with Particulate Matter] results in increased expression of VIM protein] (PMID 35335934)
- Dexamethasone inhibits the reaction [[Ovalbumin co-treated with Particulate Matter] results in increased expression of VIM protein] (PMID 35335934)
- [Ovalbumin co-treated with Particulate Matter] results in increased expression of VIM protein (PMID 35335934)
- [[Air Pollutants results in increased abundance of Particulate Matter] which co-treated with Ovalbumin] results in increased expression of WFDC17 mRNA (PMID 32846909)
- [Antigens, Bacterial co-treated with Ovalbumin] results in increased expression of XBP1 mRNA (PMID 29067999)
- Dexamethasone inhibits the reaction [[Ovalbumin co-treated with aluminum sulfate] results in increased expression of XBP1 protein] (PMID 27660012)
- Gu-Ben-Fang-Xiao decoction inhibits the reaction [[Ovalbumin co-treated with aluminum sulfate] results in increased expression of XBP1 mRNA] (PMID 27660012)
- Gu-Ben-Fang-Xiao decoction inhibits the reaction [[Ovalbumin co-treated with aluminum sulfate] results in increased expression of XBP1 protein] (PMID 27660012)
- montelukast inhibits the reaction [[Ovalbumin co-treated with aluminum sulfate] results in increased expression of XBP1 mRNA] (PMID 27660012)
- montelukast inhibits the reaction [[Ovalbumin co-treated with aluminum sulfate] results in increased expression of XBP1 protein] (PMID 27660012)
- [Ovalbumin co-treated with aluminum sulfate] results in increased expression of XBP1 mRNA (PMID 27660012)
- [Ovalbumin co-treated with aluminum sulfate] results in increased expression of XBP1 protein (PMID 27660012)
- [Antigens, Bacterial co-treated with Ovalbumin] results in decreased expression of XCR1 mRNA (PMID 29067999)

Effects on cell and tissue processes:
- [Ovalbumin co-treated with aluminum sulfate] results in increased activation of innate immune response, in Lung (PMID 38754639)
- TLR2 protein affects the reaction [[Ovalbumin co-treated with aluminum sulfate] results in increased activation of innate immune response], in Lung (PMID 38754639)
- TLR2 protein affects the reaction [U 0126 inhibits the reaction [[Ovalbumin co-treated with aluminum sulfate] results in increased activation of innate immune response]], in Lung (PMID 38754639)
- U 0126 inhibits the reaction [[Ovalbumin co-treated with aluminum sulfate] results in increased activation of innate immune response], in Lung (PMID 38754639)
- [ovalbumin-alum results in increased acute inflammatory response to antigenic stimulus] which results in increased susceptibility to Ovalbumin, in Nasopharynx (PMID 34624383)
